One subsystem of Curated model of A. baumannii ATCC 19606 (BioModels MODEL2406250008), a genome-scale metabolic model of Acinetobacter baumannii ATCC 19606 = CIP 70.34 = JCM 6841: 1 reaction and 2 genes.

reaction | equation | compartment | EC | gene rule | PMID
L-Lysine ABC transporter | External L-Lysine [extracellular] + ATP [cytoplasm] -> L-Lysine [cytoplasm] + ADP [cytoplasm] + Orthophosphate [cytoplasm] | several | - | PROKKA_03277 and PROKKA_03274 | -

Subsystem: LYS transport